L-phenylalanine degradation in Rhizobium meliloti (strain 1021) (Ensifer meliloti) (Sinorhizobium meliloti)

Class: Amino-acid degradation

Sub-pathway: acetoacetate and fumarate from L-phenylalanine
Step 2 of 6: Tyrosine aminotransferase, gene tatA (R00307), UniProt Q02636, EC 2.6.1.5
  L-tyrosine + 2-oxoglutarate = 3-(4-hydroxyphenyl)pyruvate + L-glutamate [RHEA:15093]
  Cofactors: pyridoxal 5'-phosphate
  Function: Transaminase involved in tyrosine breakdown. Converts tyrosine to p-hydroxyphenylpyruvate.
Step 4 of 6: Homogentisate 1,2-dioxygenase, gene hmgA (R02939), UniProt Q9X4F5, EC 1.13.11.5
  homogentisate + O2 = 4-maleylacetoacetate + H(+) [RHEA:15449]
  Cofactors: Fe cation
  Evidence for the pathway: by sequence model
Step 5 of 6: Maleylacetoacetate isomerase, gene maiA (R02937), UniProt Q9X4F7, EC 5.2.1.2
  4-maleylacetoacetate = 4-fumarylacetoacetate [RHEA:14817]
